Organism: Homo sapiens
Source: Wang, function

Members (9):
1. NOS1, NOS3, PLA2G1B, PLAA, PLCB1, PLCG1, PLCL1, PLD1, SOS1

Category: Phospholipase